Organisms with evidence: Saccharomyces cerevisiae
Source: MetaCyc

Reaction steps:
1. a polycistronic tRNA precursor => a 5'-half-tRNA molecule with a 2',3'-cyclic phosphate end + a 3'-half-tRNA molecule with a 5'-OH end + a tRNA intron with a 2',3'-cyclic phosphate and a 5'-hydroxyl terminus (EC 4.6.1.16)
   enzyme: tRNA-splicing endonuclease [Saccharomyces cerevisiae], encoded by SEN54 (YPL083C) + SEN34 (YAR008W) + SEN15 (YMR059W) + SEN2 (YLR105C)
   enzyme: tRNA-splicing endonuclease subunit Sen2 [Homo sapiens], encoded by TSEN2 (Q8NCE0) + TSEN54 (Q7Z6J9) + TSEN15 (Q8WW01) + TSEN34 (Q9BSV6); located in nucleus
2. a 5'-half-tRNA molecule with a 2',3'-cyclic phosphate end + H2O => a 5' half-tRNA molecule with a 2' phosphate on its 3' end + H+
   enzyme: tRNA ligase [Saccharomyces cerevisiae], encoded by TRL1 (YJL087C)
3. ATP + a 3'-half-tRNA molecule with a 5'-OH end => a 3' half-tRNA molecule with a phosphate on its 5' end + ADP + H+
   enzyme: tRNA ligase [Saccharomyces cerevisiae], encoded by TRL1 (YJL087C)
   follows step 1
4. a 5' half-tRNA molecule with a 2' phosphate on its 3' end + a 3' half-tRNA molecule with a phosphate on its 5' end + ATP => a 2'-phospho-[ligated tRNA] + AMP + diphosphate (EC 6.5.1.-)
   enzyme: tRNA ligase [Saccharomyces cerevisiae], encoded by TRL1 (YJL087C)
   follows step 2
5. a 2'-phospho-[ligated tRNA] + NAD+ => a spliced tRNA + ADP ribose 1'',2''-cyclic phosphate + nicotinamide (EC 2.7.1.160)
   enzyme: tRNA 2'-phosphotransferase [Saccharomyces cerevisiae], encoded by TPT1 (YOL102C)
6. ADP ribose 1'',2''-cyclic phosphate + H2O => H+ + ADP ribose 1''-phosphate (EC 3.1.4.-)
   enzyme: ADP ribose 1'',2''-cyclic phosphate 2''-phosphodiesterase cyclic phosphodiesterase [Saccharomyces cerevisiae], encoded by CPD1 (YGR247W)
   enzyme: ADP-ribose 1",2"-cyclic phosphate 2''-phosphodiesterase [Saccharomyces cerevisiae], encoded by CPD1 (C7GNI2); located in Golgi lumen
7. ADP ribose 1''-phosphate + H2O => ADP-D-ribose + phosphate (EC 3.1.3.84)
   enzyme: ADP-ribose 1''-phosphate phosphatase [Saccharomyces cerevisiae], encoded by POA1 (YBR022W); inhibited by ADP-D-ribose (competitive)

Genes (12): SEN54, SEN34, SEN15, SEN2, TSEN2, TSEN54, TSEN15, TSEN34, TRL1, TPT1, CPD1, POA1

This is the pathway tRNA splicing I

Identifier: PWY-6689
Pathway class: tRNA Splicing
Expected taxonomic range: Viridiplantae; Fungi
Key reactions: tRNA ligase; tRNA ligase; tRNA ligase
References: PMID 8428919, 9148937, 10734185, 6096826, 6186398, 15684411, 3277966, 8428918

Summary:
tRNAs are the molecular adapters that carry amino acids and enable the synthesis of proteins based on mRNAs transcribed from protein-coding genes. The active form of tRNA is generated by a combination of nuclease-based processing, the modification of select nucleosides, and finally charging with an amino acid via the tRNA charging.

The processing of tRNA in Archaea and Eukaryota involves the splicing of introns by a mechanism that involves three protein enzymes (unlike mRNA splicing, which is RNA catalyzed). While there are some examples of tRNA intron splicing in prokaryotes, that process occurs via the so called "primitive" autocatalytic mechanism and does not involve dedicated enzymes.

Much of the knowledge about tRNA intron splicing comes from the yeast Saccharomyces cerevisiae. The S. cerevisiae genome contains 272 tRNA genes of which 59, encoding ten different tRNAs, contain introns. These introns are 14-60 bases in length, and all interrupt the anticodon loop immediately 3' to the anticodon [PMID 6096826]. It has been estimated that ~500 000 molecules of tRNA are spliced per generation in yeast [PMID 15684411].

Splicing of the introns from the precursor tRNA is accomplished through the action of a site-specific tRNA-splicing endonuclease, a tRNA ligase, and a tRNA 2'-phosphotransferase. The tRNA splicing endonuclease, a complex of four different subunits, cleaves pre-tRNA at the 5' and 3' splice sites to release the intron. The products of this cleavage are an intron and two tRNA half-molecules, one bearing a 2',3' cyclic phosphate terminus and the other bearing a 5'-OH terminus [PMID 6186398]. tRNA ligase covalently joins the two half-molecules through a complex series of ATP-dependent reactions [PMID 3277966, 8428919, 8428918]. After ligation, a 2' phosphate remains at the splice junction and is removed by a specific tRNA 2'-phosphotransferase [PMID 9148937].

During the process of tRNA splicing ADP ribose 1'',2''-cyclic phosphate is formed as a by-product. This compound is recycled back to ADP-D-ribose by the action of two enzymes - cyclic phosphodiesterase and ADP-ribose 1''-phosphate phosphatase [PMID 10734185, 15684411]/
